G2E3
Type: protein
Organism: Homo sapiens
Identifier: Q7L622
Protein name: G2/M phase-specific E3 ubiquitin-protein ligase

Curated causal relations that act on it:
1. Ub:E2 (complex: E2 conjugating enzyme, Ubiquitin) up-regulates the activity of G2E3 by ubiquitination.
  Evidence (PMID 34199813; Homo sapiens): The ubiquitination process is mediated sequentially by three classes of enzymes consisting of a Ub-activating enzyme E1, a Ub-conjugating enzyme E2, and a Ub ligase E3. Ub is first activated by E1 in an adenosine 5′-triphosphate (ATP)-dependent manner t